Gene ontology and interaction networks of proteins involved in immuno-inflammatory pathway of P
Heterogeneous Porphyromonas gingivalis LPS modulates immuno-inflammatory response, antioxidant defense and cytoskeletal dynamics in human gingival fibroblasts. Thanuja D. K. Herath, et al. Sci Rep. 2016;6:29829. PMC4990928, F2

(A) Gene ontology and interaction networks of proteins involved in immuno-inflammatory pathway of P. gingivalis LPS-induced secretome analysed by Ingenuity Pathways Analysis software (IPA). Red color symbol shows highly upregulated proteins (≥2 folds) compared to untreated cells. Solid lines show direct interaction and dotted lines show indirect interactions. Enzymes: ◊ kinases: ▽; transcription regulators: ⬭ and others: ⬯. (B) Gene ontology and interaction networks of proteins involved in extracellular matrix synthesis and signalling of P. gingivalis LPS-induced secretome analysed by Ingenuity Pathways Analysis software (IPA). Red color symbol shows highly upregulated proteins (≥2 folds) as compared to the untreated cells. Solid lines show direct interaction and dotted lines show indirect interactions. Enzymes: ◊; kinases: ▽; transcription regulators: ⬭ and others: ⬯.
